avenacosidase
EC 3.2.1.188
Class: Hydrolases > Glycosylases > Glycosidases, i.e. enzymes that hydrolyse O- and S-glycosyl compounds
Systematic name: avenacoside B 26-beta-D-glucohydrolase
Also called: As-P60

Reaction:
  avenacoside B + H2O = 26-desgluco-avenacoside B + D-glucose

Reactions in KEGG:
  Avenacoside B + H2O <=> 26-Desgluco-avenacoside B + D-Glucose (R10580)

Substrates:
  avenacoside B; H2O

Products:
  26-desgluco-avenacoside B; D-glucose

Comment:
  Isolated from oat (Avena sativa) seedlings. The product acts as a defense system against fungal infection. Also acts on avenacoside A.

Orthologs:
  avenacosidase (P60, K20835)

History:
  EC 3.2.1.188 created 2013

References:
  Gus-Mayer S et al. Avenacosidase from oat: purification, sequence analysis and biochemical characterization of a new member of the BGA family of beta-glucosidases. Plant Mol Biol 26:909-21 (1994) PMID:8000004
  Gus-Mayer S et al. The amino acid sequence previously attributed to a protein kinase or a TCP1-related molecular chaperone and co-purified with phytochrome is a beta-glucosidase. FEBS Lett 347:51-4 (1994) PMID:8013661
